SynGO synapse annotation of Stat3
GO-CAM causal activity model. Organism: Rattus norvegicus.
Rationale: Authors show that STAT3 immunoreactivity in hippocampal cultured neurons is evenly distributed in both the cytoplasm and nucleus of the cells and upon NMDA application, STAT3 immunoreactivity accumulates in the nucleus. This accumulated STAT3 correspond to activated STAT3 as assessed by using a phospho-specific STAT3 antibody. Moreover, pharmacological blockade of JAK2, located upstream of STATs, prevents the nuclear accumulation of activated STAT3. Nuclear translocation of STAT3 also occurs in hippocampal slices after STAT3 activation upon low frequency stimulation (LFS). In this case, levels of STAT3 and pSTAT3 were quantified by western blot of nuclear fractions obtained after microdissection of the stratum radiatum containing CA1 dendrites and stratum pyramidale, rich in cell somas. Supporting the data obtained in primary cultures, levels of pSTAT3 were increased after LFS in both nuclei and dendrites. 11/8/2017 Pim - Authors note 'The Translocation of STAT3 to the Nucleus Is Not Required for NMDAR-LTD'. Experimental description: From M&M: - For STAT3 translocation to the nucleus, hippocampi were dissected from 18-day-old embryo Sprague-Dawley rat brains. - 400 mm thick parasagittal hippocampal slices obtained from juvenile (13- to 17-day-old) Wistar rats.

Annotated activities:
1. activity of Stat3 [PMID 22284190]
   part of: postsynapse to nucleus signaling pathway (occurs in glutamatergic synapse (part of hippocampal formation)) [PMID 22284190]

Gene products: Stat3